Text mining of the figure suggests these Homo sapiens genes: IDH1, GLS2, GOT2, GLUD1, GPT2

Caption: Schematic representation of glutaminolysis genes differentially expressed in GBM. GBM cases presented hyperexpression of GLSiso2 and hypoexpression of other genes of the glutaminolysis pathway (GLSiso1, GLS2, GLUD1, GPT2), (downregulation of GLUD1 and GPT2 was confirmed at protein level) leading to an accumulation of Glu and activation of GSH synthesis and consequently inducing tumor cell proliferation and survival. On the other hand, AGII and AGIII IDH1mut display hyperexpression of GLSiso2, GLUD1, and GPT2 (upregulation of GLUD1 was confirmed at protein level) leading to activation of glutaminolysis pathway and fueling the TCA cell cycle. Additionally, in IDH1mut cases, a decrease in Glu availability sensitizes the tumor cells to oxidative stress leading to slow tumor growth. The downregulated expression is represented by blue thermometers, upregulated by red thermometers, and the non-significant differential expression in gray. Red arrows represent the activation of the pathway and blue arrows represent the inactivation of the pathway
Paper: Glutaminolysis dynamics during astrocytoma progression correlates with tumor aggressiveness. Yollanda E. Moreira Franco, et al. Cancer Metab. 2021;9:18. PMC8082835, F7
Pathway figure: Glutaminolysis dynamics during astrocytoma progression correlates with tumor aggressiveness
